PRAME (Homo sapiens): relations recorded in Comparative Toxicogenomics Database
Gene-to-gene relations here were derived automatically, often by joining two papers through a shared chemical. They need not mean that one gene acts on the other.

PRAME has its expression controlled by NFE2L2 [PMID 23023193].
PRAME has its state changed by ADIPOQ [PMID 19081562, 23665804, 29389661, 32088792]; AKR1C3 [PMID 19010312, 20036328, 23665804, 29389661, 32088792]; ALDH1A1 [PMID 16179254, 27793605]; ALDH1A2 [PMID 10862743, 12547725, 16166285, 16179254, 16368932, 16818722 and 4 more]; ALDH1A3 [PMID 16179254, 16207763, 16836633, 17473173, 17526768, 18831967 and 1 more]; BMP15 [PMID 22366471, 23665804, 29389661, 32088792]; BMP2 [PMID 23313114, 23665804, 29389661, 32088792]; CGA [PMID 19501113, 20378682, 22451503, 23665804, 29389661, 32088792]; CGB3 [PMID 8263139, 18191855, 19368227, 20130263, 22429990, 22461451 and 4 more]; CGB5 [PMID 8263139, 18191855, 19368227, 20130263, 22429990, 22461451 and 4 more]; CGB8 [PMID 8263139, 18191855, 19368227, 20130263, 22429990, 22461451 and 4 more]; COMT [PMID 15288375, 23665804, 29389661, 32088792]; CYP19A1 [PMID 9435150, 16024248, 16030167, 16054388, 16569475, 21259292 and 6 more]; CYP1A1 [PMID 23665804, 29389661, 31374317, 32088792]; CYP26A1 [PMID 16179254, 18059332]; CYP26B1 [PMID 16179254, 29379198]; CYP2C19 [PMID 9714305, 23665804, 29389661, 32088792]; ESR1 [PMID 16061840, 23665804, 29389661, 32088792]; ESRRA [PMID 20351196, 23665804, 29389661, 32088792]; FGF8 [PMID 23665804, 29389661, 32088792]; FGF9 [PMID 22798350, 23665804, 29389661, 32088792]; FSHB [PMID 8263139, 17028438, 18535249, 19081562, 19501113, 22067323 and 14 more]; GDF9 [PMID 22366471, 23665804, 29389661, 32088792]; HCAR2 [PMID 16179254, 16386710]; HCAR3 [PMID 16179254, 16386710].
PRAME has its state changed by HMOX1 [PMID 16179254, 21660147]; HSD17B1 [PMID 16054388, 18855374, 23665804, 29389661, 32088792]; HSD17B12 [PMID 16166196, 17280614, 17641292, 23665804, 29389661, 32088792]; HSD17B2 [PMID 16054388, 23665804, 29389661, 32088792]; HSD17B4 [PMID 16054388, 23665804, 29389661, 32088792]; HSD17B7 [PMID 16054388, 23665804, 29389661, 32088792]; IGF1 [PMID 17656051, 19081562, 21239528, 21315524, 22798350, 23152920 and 4 more]; IGF2 [PMID 23665804, 24055520, 29389661, 32088792]; LHB [PMID 8263139, 19394185, 23433069, 23665804, 29389661, 32088792]; NAMPT [PMID 23315983, 23665804, 29389661, 32088792]; PPARG [PMID 16179254]; PRL [PMID 2943108, 12650681, 23665804, 29389661, 32088792]; PTGDS [PMID 16179254, 16386710]; PTGS1 [PMID 16179254, 16386710]; RDH10 [PMID 16179254, 16982809]; SDR16C5 [PMID 16179254, 27793605]; SULT1E1 [PMID 23665804, 29389661, 32088792]; TGFB1 [PMID 18635743, 23665804, 29389661, 32088792]; TNF [PMID 16030167, 23665804, 29389661, 32088792].
PRAME is affected by 17beta-estradiol [PMID 17404688, 23665804, 29389661, 32088792]; 17beta-hydroxy-17-methylestra-4,9,11-trien-3-one [PMID 28751236]; 2,3,7,8-tetrachlorodibenzodioxine [PMID 21296121]; 2-methylcholine [PMID 21179406]; 4,4'-sulfonyldiphenol [PMID 29389661]; 9-cis-retinoic acid [PMID 16179254]; Aflatoxin B2 alpha [PMID 30157460]; CGP 52608 [PMID 28238834]; N-methyl-4-phenylpyridinium [PMID 24810058]; aflatoxin B1 [PMID 30157460]; all-trans-retinoic acid [PMID 16179254]; benzo[a]pyrene [PMID 27901495]; bisphenol A [PMID 28751236, 29389661]; cannabidiol [PMID 33244087]; choline [PMID 17616785]; cyproterone acetate [PMID 28751236]; doxorubicin [PMID 29803840]; perfluorooctane-1-sulfonic acid [PMID 25812627]; perfluorooctanoic acid [PMID 25812627]; progesterone [PMID 17404688]; tamoxifen [PMID 23665804]; tunicamycin [PMID 22378314]; valproic acid [PMID 28001369, 29154799].
PRAME is in a complex with AR; ESR1; RARA; RORA.